Protein: FOXC2 (forkhead box C2)
Species: Homo sapiens
Database: PhosphoSitePlus regulatory sites
Protein type: Apoptosis; Cell development/differentiation; DNA-binding; Transcription factor
UniProt: Q99958

Modified sites with a known effect (8):
- S219 phosphorylation: VIKSEAAsPALPVIT | function: molecular association, regulation | process: transcription, altered | other binding: DNA (induced) | note: implicated in vascular remodeling  in vivo | PMID 23878394
- S232 phosphorylation: ITKVETLsPESALQG | function: molecular association, regulation | process: transcription, altered | other binding: DNA (induced) | note: implicated in vascular remodeling  in vivo | PMID 23878394
- S240 phosphorylation: PESALQGsPRSAAST | function: molecular association, regulation | process: transcription, altered | other binding: DNA (induced) | note: implicated in vascular remodeling  in vivo | PMID 23878394
- T247 phosphorylation: SPRSAAStPAGSPDG | function: molecular association, regulation | process: transcription, altered | other binding: DNA (induced) | note: implicated in vascular remodeling  in vivo | PMID 23878394
- S251 phosphorylation: AASTPAGsPDGSLPE | function: molecular association, regulation | process: transcription, altered | other binding: DNA (induced) | note: implicated in vascular remodeling  in vivo | PMID 23878394
- S281 phosphorylation: NIMTLRTsPPGGELS | function: molecular association, regulation | process: transcription, altered | other binding: DNA (induced) | note: implicated in vascular remodeling  in vivo | PMID 23878394
- S288 phosphorylation: SPPGGELsPGAGRAG | function: molecular association, regulation | process: transcription, altered | other binding: DNA (induced) | note: implicated in vascular remodeling  in vivo | PMID 23878394
- S367 phosphorylation: DHPSGPTsPLSALNL | function: molecular association, regulation | process: cell motility, induced; transcription, induced; transcription, altered | other binding: DNA (induced) | note: confer combined EMT and stem cell attributes in vitro, promotes metastasis, directly regulates ZEB1 expression; implicated in vascular remodeling  in vivo | PMID 23878394; 27292262
